Organism: Homo sapiens

Regulation collected from pathway and interaction resources:
1. ATM (Serine-protein kinase ATM) acts on [this gene product] [SPIKE; PMID 17525332]
2. MYC (Myc proto-oncogene protein) induces transcription of [this gene product] [HTRI, HTRIdb, DoRothEA confidence D; PMID 12695333]
3. Binding partners, no direction known: EIF4A2 [HPRD, SPIKE; PMID 16169070, 17145710]; EPB41 [HINT, HPRD, MPPI; PMID 35271311, 9694734]; EPB41L3 [HINT, HPRD; PMID 16368544, 24366813, 33961781, 35271311]; ITGA2B [HPRD, LMPID; PMID 15075326, 20034469]; LSM2 [HINT, HuRI, IntAct; PMID 35271311, 22365833, 25416956, 32296183]; LSM3 [HINT, HuRI, IntAct; PMID 33961781, 22365833, 25416956, 32296183]; LSM6 [HINT, HuRI, IntAct; PMID 33961781, 35271311, 22365833, 25416956, 32296183]; PRMT5 [HINT, HPRD, IntAct, Lit-BM-17; PMID 11713266, 11756452, 18984161, 19520849, 21081503, 34358446, 35271311, 9556550, 22365833]; SNRPB [HINT, HPRD, HuRI, IntAct, Lit-BM-17; PMID 18984161, 33961781, 35271311, 11747828, 22365833]; SNRPD1 [HINT, HuRI, IntAct, Lit-BM-17; PMID 11713266, 18984161, 35271311, 22365833, 25416956, 32296183]; SNRPD2 [HINT, HuRI, IntAct, Lit-BM-17; PMID 18984161, 35271311, 22365833, 25416956, 32296183]; SNRPD3 [HINT, HuRI, IntAct, Lit-BM-17; PMID 11713266, 18984161, 19520849, 33961781, 35271311, 21988832, 22365833, 32296183]; SNRPF [HINT, IntAct, Lit-BM-17; PMID 18984161, 33961781, 35271311, 22365833]; SNRPG [HINT, HuRI, IntAct; PMID 18984161, 33961781, 25416956, 32296183]

Intercellular roles and location: intracellular

Target: CLNS1A
Identifier: P54105
Protein name: Methylosome subunit pICln